Pathway: galactose metabolism
Organism: Erwinia amylovora (Fire blight bacteria)

Class: Carbohydrate metabolism

Member: UDP-glucose 4-epimerase, gene galE, UniProt P35673, EC 5.1.3.2
  UDP-alpha-D-glucose = UDP-alpha-D-galactose [RHEA:22168]
  Cofactors: NAD(+)
  Function: Involved in the metabolism of galactose. Catalyzes the conversion of UDP-galactose (UDP-Gal) to UDP-glucose (UDP-Glc) through a mechanism involving the transient reduction of NAD (By similarity).
